SynGO synapse annotation of Wnt5a
Organism: Rattus norvegicus
Type: Gene Ontology causal activity model
Rationale: "We report here that Wnt5a signaling inhibits a voltage-gated K+ current through an increase in NO production in hippocampal neurons." From Results section: "After 3min ofWnt5a treatment, theNOproduction increased by 50% (Fig. 1A, black circles)." (...) "After 3 min of bath application ofWnt5a, we observed a significant and reversible reduction in the voltage-gated K+ current amplitude (Fig. 1B).Moreover, the effect ofWnt5awas voltage-dependent: it was significantly different from the control values at test pulses of +10mV (p b 0.05), and the degree of current inhibition was increased atmore depolarized values (p b 0.01). Amaximuminhibition of approximately 50% of the K+ current (when compared to the control conditions) was achieved at +40 mV (Fig. 1B). No further inhibition of the K+ current was achieved by increasing the Wnt5a concentration. Indeed, this Wnt5a-sensitive current showed a voltage-dependent current-voltage relationship (obtained by current traces subtraction in both the absence and presence of Wnt5a), with an apparent value of voltage activation between-20 mV and-10 mV (Fig. 1B), suggesting that thisWnt5a-sensitive current has a strong component consisting of a delayed rectifier K+ current (Fig. 1C arrow). This effect ofWnt5a was reversible, as indicated by the restoration of current responses after 3 min of washing out the ligand (Fig. 1D, wash-out)." "The Wnt5a signaling-dependent inhibition of the voltage-gated K+ currents (Fig. 2A,white circles)was abolished by co-treatmentwith soluble 25 μM of Frizzled-related protein 2 (sFRP-2) (Fig. 2, gray circle), a Wnt antagonist (Rattner et al., 1997) that binds Wnt ligands and prevents their interaction with the cellular receptors." (...) "The inhibitory effect of Wnt5a on the voltage-gated K+ currents (Fig. 2A, white circles) was not observed in the presence of 1 μMof 7-NI (Fig. 2A, light gray circles), and the K+ currents were very similar to those of the control (Fig. 2A, black circles)." (...) "Wnt5a evoked a 2-fold increase in the miniature current activity recorded from hippocampal slices (Fig. 2B), an effect that was prevented by the presence of either sFRP-2 or 7-NI (Fig. 2C)." (...) "Here, we show that by enhancing NO production, Wnt5a is responsible for the diminished amplitude of the K+ current, inducing an increase in the miniature activity in cultured hippocampal neurons. Moreover, Wnt5a is responsible for the diminished amplitude of this K+ current in cultured hippocampal neurons, a change that could lead to the increased miniature activity observed in hippocampal slices. Thus, the addition of increasing concentrations of 7-NI eventually inhibits the production of NO (Table 1), restoring the K+ channel activity to the control levels and the miniature events to the resting values. Therefore, our results suggest thatWnt5a signaling may regulate neuron excitability by a mechanism that involves NO-mediated K+ current inhibition of the hippocampal Kv 3.1 and Kv 3.2 channels." "Wnt5a treatment induced a fast increase "early" in the fEPSP slope (Fig. 3A: black circles); this effect was prevented by the co-incubation of the Wnt ligand with the NOS inhibitor 7-NI (Fig. 3A, upper graph: gray circles). The specificity of the Wnt5a effect was analyzed using sFRP-2. Co-treatment with the ligand and sFRP-2 blocked the effect of Wnt5a on the fEPSP slope to the same extent as 7-NI and to approximately the level of the control; both inhibitors significantly blocked the Wnt activity (Fig. 3A: lower graph, *p b 0.05). This early effect occurred after Wnt5a increased NO production (see Fig. 1A) and decreased K+ currents (Fig. 1B, C). Therefore, 7-NI must have blocked the Wnt5a effect during the "early" stage of treatment with the ligand because when Wnt5a had induced the first increase in fEPSP, the subsequent 7-NI treatment was unable to prevent or revert the effect ofWnt5a (Fig. 3B, upper, gray circle). Similar results were observed during the "late" stage of the treatment (Fig. 3B, lower, light gray bar).". Experimental description: From M&M section: "The experiments were performed on Sprague-Dawley rat fetuses (embryonic day 18, E18)." "Hippocampi were dissected from Sprague-Dawley rats at E18, and primary rat hippocampal cultures were prepared."

Annotated activities:
1. activity of Wnt5a [cell-based assay, field potential recording, patch-clamp recording, pharmacological assay, photoconversion: PMID 26311509]
   part of: regulation of synaptic signaling by nitric oxide (occurs in glutamatergic synapse (part of hippocampal formation)) [PMID 26311509]
2. activity of Wnt5a [cell-based assay, field potential recording, patch-clamp recording, pharmacological assay, photoconversion: PMID 26311509]
   part of: regulation of synaptic signaling by nitric oxide (occurs in Schaffer collateral - CA1 synapse) [PMID 26311509]

Gene products: Wnt5a